FOXD1: pathway-derived functional interactions
Reactome functional interaction network. Organism: Homo sapiens.

FOXD1 is acted on by [expression control] TCF12.